# regulatory factor X 6
KEGG ortholog K19521
Symbol: RFX6

Pathways:
  Maturity onset diabetes of the young (map04950)

Diseases:
  Mitchell-Riley syndrome (H01377)

Functional classification:
  KEGG Orthology (KO) > Brite Hierarchies > Protein families: genetic information processing > Transcription factors
  Transcription factors > Eukaryotic type > Other basic domains > RF-X

Genes in model organisms:
  Homo sapiens (human): RFX6
  Mus musculus (house mouse): Rfx6
  Rattus norvegicus (rat): Rfx6
  Danio rerio (zebrafish): rfx6

References:
  Smith SB et al. Rfx6 directs islet formation and insulin production in mice and humans. Nature 463:775-80 (2010) doi:10.1038/nature08748
  Soyer J et al. Rfx6 is an Ngn3-dependent winged helix transcription factor required for pancreatic islet cell development. Development 137:203-12 (2010) doi:10.1242/dev.041673
  Pearl EJ et al. Functional analysis of Rfx6 and mutant variants associated with neonatal diabetes. Dev Biol 351:135-45 (2011) doi:10.1016/j.ydbio.2010.12.043
